Reaction: Glyoxylate + 4-Aminobutanoate <-> Glycine + Succinate semialdehyde (SABIO-RK)

Arabidopsis thaliana: 4-aminobutyrate---pyruvate transaminase (EC 2.6.1.96), POP2 (Q94CE5). Source: Biochemical characterization, mitochondrial localization, expression, and potential functions for an Arabidopsis gamma-aminobutyrate transaminase that utilizes both pyruvate and glyoxylate (PMID 19264755).
  - Glyoxylate + 4-Aminobutanoate => Glycine + Succinate semialdehyde
  - 4-Aminobutanoate + Glyoxylate => Glycine + Succinate semialdehyde